MNXR179547: RXN0-1461

Reaction: 2 CO2 + protoporphyrinogen IX = O2 + coproporphyrinogen III
Not balanced or not checked.
Compounds:
- CO2 (MNXM13; chebi:16526), CO2, charge 0, SMILES O=C=O
- protoporphyrinogen IX (MNXM351; chebi:57307), C34H38N4O4, charge -2, SMILES C=CC1=C2CC3=C(C)C(C=C)=C(CC4=C(C)C(CCC(=O)[O-])=C(CC5=C(CCC(=O)[O-])C(C)=C(CC(=C1C)N2)N5)N4)N3
- O2 (MNXM735438; chebi:15379), O2, charge 0, SMILES O=O
- coproporphyrinogen III (MNXM735625; chebi:57309), C36H40N4O8, charge -4, SMILES CC1=C2CC3=C(C)C(CCC(=O)[O-])=C(CC4=C(CCC(=O)[O-])C(C)=C(CC5=C(CCC(=O)[O-])C(C)=C(CC(=C1CCC(=O)[O-])N2)N5)N4)N3

The same reaction in each source database:
- ModelSEED rxn30977 (RXN0-1461; reac_1144): O2 + CoproporphyrinogenIII = 2 CO2 + ProtoporphyrinogenIX
